5-amino-6-(5-phospho-D-ribitylamino)uracil phosphatase
KEGG ortholog K21064
Symbol: ycsE, yitU, ywtE
EC: 3.1.3.104

## Reactions catalysed
  5-Amino-6-(5'-phospho-D-ribitylamino)uracil + H2O <=> 5-Amino-6-(1-D-ribitylamino)uracil + Orthophosphate (R07280)

## Pathways
  Riboflavin metabolism (map00740)
  Metabolic pathways (map01100)
  Biosynthesis of secondary metabolites (map01110)
  Biosynthesis of cofactors (map01240)

## Modules
  Riboflavin biosynthesis, plants and bacteria, GTP => riboflavin/FMN/FAD (M00125)

## Functional classification
  Enzymes > 3. Hydrolases > 3.1  Acting on ester bonds > 3.1.3  Phosphoric-monoester hydrolases > 3.1.3.104  5-amino-6-(5-phospho-D-ribitylamino)uracil phosphatase

## Genes in model organisms
  Bacillus subtilis subsp. subtilis 168: ycsE, yitU, ywtE

## Cross-references
  COG: COG0561
  GO: 0043726

## References
  Sarge S et al. Catalysis of an Essential Step in Vitamin B2 Biosynthesis by a Consortium of Broad Spectrum Hydrolases. Chembiochem 16:2466-9 (2015) doi:10.1002/cbic.201500352
